Reaction: 1,2-Diacyl-sn-glycerol(18:2(9Z,12Z)/18:0) (MNXM1091554) + H2O (WATER) = 1-acylglycerol (18:2(9Z,12Z)) (MNXM1093335) + octadecanoate (MNXM236)
Not balanced or not checked.
Compounds:
- 1,2-Diacyl-sn-glycerol(18:2(9Z,12Z)/18:0) (MNXM1091554; biggM:12dgr182n6180)
- H2O (WATER; mnx:WATER), H2O, charge 0, SMILES [H]O[H]
- 1-acylglycerol (18:2(9Z,12Z)) (MNXM1093335; biggM:mag182n6)
- octadecanoate (MNXM236; chebi:25629), C18H35O2, charge -1, SMILES CCCCCCCCCCCCCCCCCC(=O)[O-]

The same reaction in each source database:
- BiGG: H+ + Octadecanoate (n-C18:0) + 1-acylglycerol (18:2(9Z,12Z)) = H2O H2O + 1,2-Diacyl-sn-glycerol(18:2(9Z,12Z)/18:0)

Names: Diacylglycerol acylhydrolase (18:2(9Z,12Z)/18:0)

Source identifiers: BiGG DAGAH_LNA_STC_c
MetaNetX MNXR155520
